NOP53 (SGD:S000006067)
Organism: Saccharomyces cerevisiae S288C
Type: Gene Ontology causal activity model

Annotated activities:
- NOP53 acts in maturation of LSU-rRNA from tricistronic rRNA transcript (SSU-rRNA, 5.8S rRNA, LSU-rRNA) [mutant phenotype: PMID 15686447]
- NOP53 acts in ribosomal large subunit export from nucleus [mutant phenotype: PMID 16043506]
- NOP53 acts in rRNA processing [mutant phenotype: PMID 16128814]
- NOP53 has rRNA binding [direct assay: PMID 16128814]
Other statements:
- NOP53 (located in nucleolus) [direct assay: PMID 10684247]
- NOP53 (located in nucleus) [direct assay: PMID 10684247]
- NOP53 (part of nuclear exosome (RNase complex)) [mutant phenotype: PMID 31662437]